RHEA:53996: (14S,15R)-epoxy-(5Z,8Z,11Z)-eicosatrienoate + H2O = (14S,15S)-dihydroxy-(5Z,8Z,11Z)-eicosatrienoate

Left side:
- (14S,15R)-epoxy-(5Z,8Z,11Z)-eicosatrienoate [(14S,15R)-EET(1−)]: CHEBI:131964; formula C20H31O3, charge -1; SMILES CCCCC[C@H]1O[C@H]1C/C=C\C/C=C\C/C=C\CCCC(=O)[O-]
- H2O [water]: CHEBI:15377; formula H2O, charge 0; SMILES O
Right side:
- (14S,15S)-dihydroxy-(5Z,8Z,11Z)-eicosatrienoate [(5Z,8Z,11Z,14S,15S)-14,15-dihydroxyicosatrienoate]: CHEBI:138006; formula C20H33O4, charge -1; SMILES CCCCC[C@H](O)[C@@H](O)C/C=C\C/C=C\C/C=C\CCCC(=O)[O-]
Reaction SMILES (left to right): CCCCC[C@H]1O[C@H]1C/C=C\C/C=C\C/C=C\CCCC(=O)[O-].[H]O[H]>>CCCCC[C@H](O)[C@@H](O)C/C=C\C/C=C\C/C=C\CCCC(=O)[O-]
Status: approved, chemically balanced.
Gene Ontology function: GO:0004301 epoxide hydrolase activity
Specific form of: 14,15-epoxy-(5Z,8Z,11Z)-eicosatrienoate + H2O = 14,15-dihydroxy-(5Z,8Z,11Z)-eicosatrienoate (RHEA:44040)

Enzymes curated in Swiss-Prot (3 proteins, 3 organisms):
- Mus musculus (Mouse): Ephx2, Bifunctional epoxide hydrolase 2 (P34914; physiological direction left-to-right; experimental; PMID:7840649)
- Homo sapiens (Human): EPHX2, Bifunctional epoxide hydrolase 2 (P34913; physiological direction left-to-right; by similarity)
- Rattus norvegicus (Rat): Ephx2, Bifunctional epoxide hydrolase 2 (P80299; physiological direction left-to-right; by similarity)

Literature: PMID:7840649
